TP73: innate immunity interactions
Curated in InnateDB. Organism: Homo sapiens.

CDKN1A interacts with TP73 (transcriptional regulation; CDKN1A dna). electrophoretic mobility supershift assay, PMID 12534345
CEBPZ interacts with TP73 (physical association). pull down, PMID 12534345; anti tag coimmunoprecipitation, fibroblast, kidney, PMID 12534345; affinity chromatography technology, PMID 12534345
PIN1 interacts with TP73 (physical association). coimmunoprecipitation, epithelial cell, osteosarcoma cell line, PMID 15175157; affinity chromatography technology, PMID 15175157
SIRT1 interacts with TP73 (physical association). anti bait coimmunoprecipitation, epithelial cell, embryonic kidney cell line, PMID 16998810
STAT1 physically interacts with TP73 (physical interaction). gst pull down, fibroblast, PMID 17346710; anti tag coimmunoprecipitation, fibroblast, PMID 17346710
TP53AIP1 interacts with TP73 (physical association; TP53AIP1 dna). chromatin immunoprecipitation assay, epithelial cell, osteosarcoma cell line, PMID 15175157
TP73 interacts with BCL3 (physical association; BCL3 dna). chromatin immunoprecipitation assay, squamous epithelial cell, head and neck squamous cell carcinoma cell line, PMID 27132513
TP73 interacts with CDKN1A (physical association; CDKN1A dna). unspecified method, PMID 16131611; chromatin immunoprecipitation assay, squamous epithelial cell, head and neck squamous cell carcinoma cell line, PMID 27132513
TP73 interacts with CEBPA (physical association; CEBPA dna). chromatin immunoprecipitation assay, squamous epithelial cell, head and neck squamous cell carcinoma cell line, PMID 27132513
TP73 interacts with FOSL1 (physical association; FOSL1 dna). chromatin immunoprecipitation assay, squamous epithelial cell, head and neck squamous cell carcinoma cell line, PMID 27132513
TP73 interacts with GADD45A (physical association; GADD45A dna). chromatin immunoprecipitation assay, squamous epithelial cell, head and neck squamous cell carcinoma cell line, PMID 27132513
TP73 interacts with HBEGF (physical association; HBEGF dna). chromatin immunoprecipitation assay, squamous epithelial cell, head and neck squamous cell carcinoma cell line, PMID 27132513
TP73 interacts with ITCH (physical association). anti bait coimmunoprecipitation, PMID 15678106; pull down, PMID 17592138; affinity chromatography technology, PMID 17110958; affinity chromatography technology, PMID 15678106
TP73 interacts with SERPINE1 (physical association; SERPINE1 dna). chromatin immunoprecipitation assay, squamous epithelial cell, head and neck squamous cell carcinoma cell line, PMID 27132513
TP73 interacts with TNFSF10 (physical association; TNFSF10 dna). chromatin immunoprecipitation assay, squamous epithelial cell, head and neck squamous cell carcinoma cell line, PMID 27132513